AGER (Homo sapiens): relations recorded in Comparative Toxicogenomics Database
Pathway Commons computed the links between genes from records about chemicals. Many just mean that two genes share a chemical or a treatment in the cited papers.

AGER catalyses a step that precedes the step catalysed by ABCA1 [PMID 20372816]; ABCG1 [PMID 20372816]; APOA1 [PMID 12531903, 20056921, 20372816]; CES1 [PMID 8049197, 11015575, 12773168, 20372816]; CYP11A1 [PMID 10888668, 11226075, 16054388, 16199348, 19900470, 20372816]; CYP27A1 [PMID 8078928, 8443234, 8496670, 9215552, 9660774, 11408283 and 9 more]; CYP3A4 [PMID 20372816]; CYP46A1 [PMID 14640697, 19286353, 20372816]; CYP7A1 [PMID 1175606, 7925343, 11013305, 12700418, 15696852, 20372816]; FGFR4 [PMID 15750181, 20372816]; LCAT [PMID 4847537, 20372816]; NPC1 [PMID 16174794, 20372816]; TMEM97 [PMID 18070364, 20372816].
AGER changes the state of CASP3 [PMID 20372816, 28275691, 35385781]; CLEC4E [PMID 20372816, 26296894]; NR1I3 [PMID 16051528, 20372816]; PPARA [PMID 11779144, 20372816]; PTK2 [PMID 20372816, 35385781]; RXRA [PMID 11779144, 20372816]; SREBF1 [PMID 20372816, 27324795]; SREBF2 [PMID 20372816, 27324795]; VDR [PMID 16051528, 20372816].
AGER controls consumption of desmosterol [PMID 20372816].
AGER controls production of cholesterol [PMID 20372816].
AGER has its expression controlled by ALB; ESR1 [PMID 15878629]; GLO1 [PMID 19833897]; HMGB1; PPARG [PMID 20372816]; RELA [PMID 19833897]; S100B; SOD2 [PMID 19833897]; SP1 [PMID 15878629]; TGFB1; UCP1 [PMID 19833897].
AGER has its state changed by AGL [PMID 19833897, 24700805]; AHR [PMID 8738555, 19833897]; DEK [PMID 19833897, 28558019]; ESR1 [PMID 19833897, 31520823]; FAM66C [PMID 19833897, 34418280]; FGF21 [PMID 15902306, 19833897]; G3BP1 [PMID 19833897, 35945655]; GLO1 [PMID 19833897]; HNF1B [PMID 19833897, 32623698]; IGF1 [PMID 19833897, 29330302]; INS [PMID 3511099, 7956951, 8725009, 8895337, 9589670, 11162573 and 20 more]; KCND2 [PMID 19833897, 34418280]; LPL [PMID 19833897, 20628023]; MIR23B [PMID 19833897, 34418280]; NAT2 [PMID 19833897]; NR0B2 [PMID 19833897, 22062806]; NR1I2 [PMID 19833897, 24204015, 26616219]; NUPR1 [PMID 16822955, 19833897]; PKM [PMID 19833897, 22574221]; PON2 [PMID 16185677, 19833897]; PPARA [PMID 19833897, 20404010]; PPARG [PMID 19833897, 32623698]; RBP4 [PMID 19833897, 31228551]; RETN [PMID 14671216, 19833897]; RNASEL [PMID 19833897, 24651439].
AGER has its state changed by SGK2 [PMID 19833897, 24204015]; SLC2A1 [PMID 19833897, 21265952, 23615963]; SLC5A1 [PMID 19833897, 23927891]; TNF [PMID 7956951, 19833897, 20943792]; YWHAZ [PMID 19833897, 35945655].
AGER is affected by (-)-anisomycin [PMID 33075463]; (-)-cotinine [PMID 34009014]; 17alpha-ethynylestradiol [PMID 15878629]; 17beta-estradiol [PMID 15878629]; 2,2,2-tetramine [PMID 23541064]; 3,4-dihydroxybenzaldehyde [PMID 17597607, 25582705]; GW 9662 [PMID 20372816]; Glucose [PMID 19557821, 19759273, 19833897]; Resveratrol [PMID 20372816, 23936610]; Silver [PMID 26014281]; acrylamide [PMID 32763439]; acteoside [PMID 33522686]; aldehyde [PMID 25014914]; all-trans-retinoic acid [PMID 20372816]; anthra[1,9-cd]pyrazol-6(2H)-one [PMID 33075463]; aristolochic acid A [PMID 33212167]; benzo[a]pyrene [PMID 27901495]; butanal [PMID 26079696]; cisplatin [PMID 27392435]; diclofenac [PMID 24747151, 28138970]; estriol [PMID 15878629]; flutamide [PMID 24747151, 28138970]; fulvestrant [PMID 15878629]; indoprofen [PMID 34755645]; lipopolysaccharide [PMID 17038636, 22429818, 24747151, 29480285].
AGER is affected by luteolin [PMID 19557821]; lycopene [PMID 22429818]; mebendazole [PMID 24747151]; methylglyoxal [PMID 30447388, 34656697]; nornicotine [PMID 17397323]; oleanolic acid [PMID 22386814]; ozone [PMID 35430440]; paracetamol [PMID 22230336, 33387578]; pentanal [PMID 26079696]; phorbol 13-acetate 12-myristate [PMID 23541064]; propanal [PMID 26079696]; quercetin [PMID 19557821]; rotenone [PMID 29955902]; rutin [PMID 19557821]; simvastatin [PMID 17038636]; sodium arsenite [PMID 29301061]; testosterone [PMID 33359661]; toluene 2,4-diisocyanate [PMID 28329851, 30261222, 33075463]; tris(2-butoxyethyl) phosphate [PMID 29024780].
AGER is in a complex with RELA.